Possible Mus musculus genes, matched automatically to the figure's text: 106821731, Btc, Ar

Caption: The pathway of testosterone regulation of metabolic genes as represented by mAAT. Testosterone (T); dihydrotestosterone (DHT); androgen receptor (AR); (3) androgen response elements (ARE 1 and 2); basal transcription complex (BTC); mito aspartate aminotransferase (mAAT)
Paper: A Proposed Efficacious Treatment with Clioquinol (Zinc Ionophore) and Cabergoline (Prolactin Dopamine Agonist) for the Treatment of Terminal Androgen-independent Prostate Cancer. Why and How?. Leslie C. Costello, et al. J Clin Res Oncol. 2019;2(1):https://asclepiusopen.com/journal-of-clinical-research-in-oncology/volume-2-issue-1/1.pdf. PMC6392423, F7
Pathway figure: The pathway of testosterone regulation of metabolic genes as represented by mAAT
